MNXR176346: Galactolipid galactosyltransferase

Reaction: DIACYLGLYCEROL + a 1,2-diacyl-3-O-[beta-D-galactosyl-(1->6)-beta-D-galactosyl]-sn-glycerol = 2 D-Galactosyl-12-diacyl-glycerols
Mass and charge balanced.
EC numbers: 2.4.1.184 (galactolipid galactosyltransferase)

The same reaction in each source database:
- ModelSEED rxn22718 (Galactolipid galactosyltransferase; Galactolipid:galactolipid galactosyltransferase; RXN-1226.c): 2 D-Galactosyl-12-diacyl-glycerols = CPD-10363 + DIACYLGLYCEROL
- ModelSEED rxn22719 (Galactolipid galactosyltransferase; Galactolipid:galactolipid galactosyltransferase; RXN-1226.d): 2 D-Galactosyl-12-diacyl-glycerols = CPD-10363 + DIACYLGLYCEROL
